ALDH1B1: innate immunity interactions
Curated in InnateDB. Organism: Homo sapiens.

ADRB2 physically associates with ALDH1B1 (physical association). affinity chromatography technology, epithelial cell, embryonic kidney cell line, PMID 23798571